microRNA: hsa-miR-4671-5p
Species: Homo sapiens
Database: miRTarBase
Content: experimentally tested microRNA to target interactions; genes are those of the organism named

Weak evidence from HITS-CLIP, PMID 19536157 (1):
HIF1AN

Weak evidence from HITS-CLIP, PMID 23313552 (1):
RAN

Weak evidence from HITS-CLIP, PMID 23824327 (1):
- NFATC1 (nuclear factor of activated T cells 1)

Weak evidence from PAR-CLIP, PMID 20371350 (1):
- PTMA (prothymosin alpha)

Weak evidence from PAR-CLIP, PMID 21572407 (2):
- GAL (galanin and GMAP prepropeptide)
- ZNF275 (zinc finger protein 275)

Weak evidence from PAR-CLIP, PMID 22291592 (1):
- VAMP1 (vesicle associated membrane protein 1)

Weak evidence from PAR-CLIP, PMID 23446348 (1):
- SETD5 (SET domain containing 5)

Weak evidence from PAR-CLIP, PMID 23592263 (5):
- HOXB13 (homeobox B13)
- HES7 (hes family bHLH transcription factor 7)
- MTSS2 (MTSS I-BAR domain containing 2)
- TRMT5 (tRNA methyltransferase 5)
- BCL3 (BCL3 transcription coactivator)

Weak evidence from PAR-CLIP, PMID 26701625 (3):
LMNB2 NCLN SKI

Weak evidence from PAR-CLIP, PMID 27292025 (1):
- ATP5F1D (ATP synthase F1 subunit delta)
